2-(4-(2-(((1,2)-2-hydroxy-2-(4-hydroxyphenyl)-1-methylethyl)amino)ethyl)phenoxy)-2-methylpropionic acid
Mustela putorius furo, Comparative Toxicogenomics Database, MeSH C449119

Interactions in context:
- 2-(4-(2-(((1,2)-2-hydroxy-2-(4-hydroxyphenyl)-1-methylethyl)amino)ethyl)phenoxy)-2-methylpropionic acid binds to and results in increased activity of ADRB3 protein (PMID 11711302)
